Pathway figure: Targeting Glucose Metabolism Enzymes in Cancer Treatment: Current and Emerging Strategies
Paper: Targeting Glucose Metabolism Enzymes in Cancer Treatment: Current and Emerging Strategies. Yi Zhang, et al. Cancers (Basel). 2022 Oct;14(19):4568. PMC9559313, F1
Candidate Homo sapiens genes, from OCR of the figure and alias matching: HK2, ALDOA, AIP, ENG, ALDOB, FAS
Candidate Mus musculus genes, from OCR of the figure and alias matching: Hk2, gp, Aldoa, alp, Aip, Eng, Aldob, Gy, Fas

Caption: Reprogramming of glucose metabolism in cancer cells. (A) Glucose metabolism in normal cells; (B) glucose metabolism in cancer cells. Cellular uptake of glucose is followed by a series of reactions to transform glucose to pyruvate. Then, glucose enters the TCA cycle or is converted to lactate. Enzymes or pathways predominant in cancer cells are shown in bold red. Created with BioRender.com (accessed on 22 August 2022). Abbreviations: 1,3 BPG, 1,3-bisphosphoglycerate; 2-PG, 2-phosphoglycerate; 3-PG, 3-phosphoglycerate; α-KG, α-ketoglutarate; AcCoA, acetyl coenzyme A; ADP, adenosine diphosphate; ALDO, aldolase; ATP, adenosine triphosphate; DHAP, dihydroxyacetone-phosphate; ENO, enolase; F-1,6-BP, fructose-1,6-bisphosphate; F-2,6-BP, fructose-2,6-bisphosphate; F-6-P, fructose-6-phosphate; FAS, fatty acid synthesis; G-3-P, glyceraldehyde-3-phosphate; G-6-P, glucose-6-phosphate; HK, hexokinase; LDH, lactate dehydrogenase; GAPDH, glyceraldehyde-3-phosphate dehydrogenase; GCK, glucokinase; GLUT, glucose transporter; glycerol-3P, glycerol-3-phosphate; GPI, glucose-6-phosphate isomerase; MCT, monocarboxylate transporter; OAA, oxaloacetate; PEP, phosphoenolpyruvate; PFK1, phosphofructokinase 1; PFKFB, 6-phosphofructo 2-kinase/fructose-2,6-bisphosphatase; PGAM1, phosphoglycerate mutase 1; PGK1, phosphoglycerate kinase 1; PK, pyruvate kinase; PPP, pentose phosphate pathway; TCA, tricarboxylic acid; TPI, triosephosphate isomerase.
